Reaction: NADH (MNXM10) + a 3-oxoacyl-CoA (MNXM728004) = a (3S)-3-hydroxyacyl-CoA (MNXM729189) + NAD(+) (MNXM8)
Not balanced or not checked.
Compounds:
- NADH (MNXM10; chebi:57945), C21H27N7O14P2, charge -2, SMILES NC(=O)C1=CN([C@@H]2O[C@H](COP(=O)([O-])OP(=O)([O-])OC[C@H]3O[C@@H](N4C=NC5=C4N=CN=C5N)[C@H](O)[C@@H]3O)[C@@H](O)[C@H]2O)C=CC1
- a 3-oxoacyl-CoA (MNXM728004; chebi:90726), C24H33N7O18P3S*, charge -4, SMILES [*]C(=O)CC(=O)SCCNC(=O)CCNC(=O)[C@H](O)C(C)(C)COP(=O)([O-])OP(=O)([O-])OC[C@H]1O[C@@H](N2C=NC3=C2N=CN=C3N)[C@H](O)[C@@H]1OP(=O)([O-])[O-]
- a (3S)-3-hydroxyacyl-CoA (MNXM729189; chebi:57318), C24H35N7O18P3S*, charge -4, SMILES [*][C@H](O)CC(=O)SCCNC(=O)CCNC(=O)[C@H](O)C(C)(C)COP(=O)([O-])OP(=O)([O-])OC[C@H]1O[C@@H](N2C=NC3=C2N=CN=C3N)[C@H](O)[C@@H]1OP(=O)([O-])[O-]
- NAD(+) (MNXM8; chebi:57540), C21H26N7O14P2, charge -1, SMILES NC(=O)C1=CC=C[N+]([C@@H]2O[C@H](COP(=O)([O-])OP(=O)([O-])OC[C@H]3O[C@@H](N4C=NC5=C4N=CN=C5N)[C@H](O)[C@@H]3O)[C@@H](O)[C@H]2O)=C1

The same reaction in each source database:
- Rhea: a (3S)-3-hydroxyacyl-CoA + NAD(+) = a 3-oxoacyl-CoA + NADH + H(+)

Names: 3-hydroxyacyl-CoA dehydrogenase
EC numbers: 1.1.1.35 (3-hydroxyacyl-CoA dehydrogenase)
Source identifiers: Rhea 22432
MetaNetX MNXR166208
